SYNJ1 (synaptojanin 1)
Signalling relations curated in SPIKE. Organism: Homo sapiens.

- Interacts with: CD2BP2 [PMID 15105431]; NCK1 [PMID 16137687]; SH3GL3 (IP) [PMID 16713569]; SH3GL2 (IP) [PMID 11292345, 16713569]; HCLS1 (IP) [PMID 16713569]; SNX9 [PMID 16137687]; SORBS2 [PMID 11292345]; AMPH [PMID 10542231]